EXO5 (SGD:S000000367)
Organism: Saccharomyces cerevisiae S288C
Type: Gene Ontology causal activity model

Annotated activities:
- EXO5 acts in mitochondrion organization [mutant phenotype: PMID 20086101]
- EXO5 has single-stranded DNA 5'-3' DNA exonuclease activity [direct assay: PMID 20086101]
Other statements:
- EXO5 (located in mitochondrion) [high throughput direct assay: PMID 14562095]